PRDM16 and MECOM catalyze histone H3 H3K9me monomethylation in the cytoplasm, before histone H3 import in the nucleus, incorporation into nucleosome and trimethylation by SUV39H1 (Human).
Organism: Homo sapiens
Type: Gene Ontology causal activity model

Activities in causal order:
1. histone H3K9 monomethyltransferase activity, enabled by PRDM16 [GO_REF:0000024]
   input: H3C1 [GO_REF:0000024]
   occurs in: cytoplasm [GO_REF:0000024]
   part of: protein maturation [PMID 26405197]
   is constitutively upstream of step 3 (IPO4 nuclear import signal receptor activity) [GO_REF:0000024]
2. histone H3K9 monomethyltransferase activity, enabled by MECOM [GO_REF:0000024]
   input: H3C1 [GO_REF:0000024]
   occurs in: cytoplasm [GO_REF:0000024]
   part of: protein maturation [PMID 26405197]
   is constitutively upstream of step 3 (IPO4 nuclear import signal receptor activity) [GO_REF:0000024]
3. nuclear import signal receptor activity, enabled by IPO4 [PMID 30177573]
   input: H3C1 [PMID 30177573]
   occurs in: cytoplasm [PMID 30177573]
   part of: protein import into nucleus [PMID 30177573]
   directly positively regulates (+) step 4 (ASF1A histone chaperone activity) [PMID 30177573]
4. histone chaperone activity, enabled by ASF1A [PMID 10759893]
   input: H3C1 [PMID 21454524]
   occurs in: chromatin [PMID 14718166]
   part of: nucleosome assembly [PMID 14718166]
   directly positively regulates (+) step 5 (SUV39H1 histone H3K9 trimethyltransferase activity) [PMID 10759893]
5. histone H3K9 trimethyltransferase activity, enabled by SUV39H1 [PMID 10949293]
   input: H3C1 [PMID 10949293]
   occurs in: chromatin [PMID 18004385]
   part of: heterochromatin organization [PMID 10949293]

Gene products: ASF1A, H3C1, IPO4, MECOM, PRDM16, SUV39H1